Organism: Paracoccus denitrificans (strain Pd 1222)

Sub-pathway: 5-amino-1-(5-phospho-D-ribosyl)imidazole from N(2)-formyl-N(1)-(5-phospho-D-ribosyl)glycinamide
Step 1 of 2: Phosphoribosylformylglycinamidine synthase subunit PurL, gene purL (Pden_3971), UniProt A1B943, EC 6.3.5.3
  N(2)-formyl-N(1)-(5-phospho-beta-D-ribosyl)glycinamide + L-glutamine + ATP + H2O = 2-formamido-N(1)-(5-O-phospho-beta-D-ribosyl)acetamidine + L-glutamate + ADP + phosphate + H(+) [RHEA:17129]
  Location: Cytoplasm
  Function: Part of the phosphoribosylformylglycinamidine synthase complex involved in the purines biosynthetic pathway. Catalyzes the ATP-dependent conversion of formylglycinamide ribonucleotide (FGAR) and glutamine to yield formylglycinamidine ribonucleotide (FGAM) and glutamate. The FGAM synthase complex is composed of three subunits. PurQ produces an ammonia molecule by converting glutamine to glutamate. PurL transfers the ammonia molecule to FGAR to form FGAM in an ATP-dependent manner. PurS interacts with PurQ and PurL and is thought to assist in the transfer of the ammonia molecule from PurQ to PurL.
  Evidence for the pathway: by sequence model

Sub-pathway: 5-formamido-1-(5-phospho-D-ribosyl)imidazole-4-carboxamide from 5-amino-1-(5-phospho-D-ribosyl)imidazole-4-carboxamide (10-formyl THF route)
Step 1 of 1: Bifunctional purine biosynthesis protein PurH, gene purH (Pden_2718), UniProt A1B5K8, EC 2.1.2.3, 3.5.4.10
  (6R)-10-formyltetrahydrofolate + 5-amino-1-(5-phospho-beta-D-ribosyl)imidazole-4-carboxamide = 5-formamido-1-(5-phospho-D-ribosyl)imidazole-4-carboxamide + (6S)-5,6,7,8-tetrahydrofolate [RHEA:22192]
  IMP + H2O = 5-formamido-1-(5-phospho-D-ribosyl)imidazole-4-carboxamide [RHEA:18445]
  Evidence for the pathway: by sequence model

Sub-pathway: IMP from 5-formamido-1-(5-phospho-D-ribosyl)imidazole-4-carboxamide
Step 1 of 1: Bifunctional purine biosynthesis protein PurH, gene purH (Pden_2718), UniProt A1B5K8, EC 2.1.2.3, 3.5.4.10
  (6R)-10-formyltetrahydrofolate + 5-amino-1-(5-phospho-beta-D-ribosyl)imidazole-4-carboxamide = 5-formamido-1-(5-phospho-D-ribosyl)imidazole-4-carboxamide + (6S)-5,6,7,8-tetrahydrofolate [RHEA:22192]
  IMP + H2O = 5-formamido-1-(5-phospho-D-ribosyl)imidazole-4-carboxamide [RHEA:18445]
  Evidence for the pathway: by sequence model

Pathway: IMP biosynthesis via de novo pathway (purine metabolism) in Paracoccus denitrificans (strain Pd 1222).
